Curated chemical-gene interactions, Comparative Toxicogenomics Database
Organism: Homo sapiens

The compound results in increased expression of protein:
- FSHB (PMID 17515571)

Compound: BEACOPP protocol (MeSH C080815)
